MNXR135554: 3-Dehydro-6-deoxoteasterone:brassinosteroid C6-oxidase

Reaction: 3-dehydro-6-deoxoteasterone + O2 = 3-dehydroteasterone + H2O
Mass and charge balanced.
Compounds:
- 3-dehydro-6-deoxoteasterone (MNXM732213; chebi:20710), C28H48O3, charge 0, SMILES CC(C)[C@H](C)[C@@H](O)[C@H](O)[C@@H](C)[C@H]1CC[C@H]2[C@@H]3CC[C@H]4CC(=O)CC[C@]4(C)[C@H]3CC[C@]12C
- O2 (MNXM735438; chebi:15379), O2, charge 0, SMILES O=O
- 3-dehydroteasterone (MNXM734861; chebi:20000), C28H46O4, charge 0, SMILES CC(C)[C@H](C)[C@@H](O)[C@H](O)[C@@H](C)[C@H]1CC[C@H]2[C@@H]3CC(=O)[C@H]4CC(=O)CC[C@]4(C)[C@H]3CC[C@]12C
- H2O (WATER; mnx:WATER), H2O, charge 0, SMILES [H]O[H]
EC numbers: 1.14.-.-

The same reaction in each source database:
- ModelSEED rxn07289 (3-Dehydro-6-deoxoteasterone:brassinosteroid C6-oxidase; R07457): O2 + 3-Dehydro-6-deoxoteasterone = H2O + 3-Dehydroteasterone
